Reaction: acetyl-CoA + choline = CoA + acetylcholine
Mass and charge balanced.
Compounds:
- acetyl-CoA (MNXM1104266; chebi:57288), C23H34N7O17P3S, charge -4, SMILES CC(=O)SCCNC(=O)CCNC(=O)[C@H](O)C(C)(C)COP(=O)([O-])OP(=O)([O-])OC[C@H]1O[C@@H](N2C=NC3=C2N=CN=C3N)[C@H](O)[C@@H]1OP(=O)([O-])[O-]
- choline (MNXM90; chebi:15354), C5H14NO, charge 1, SMILES C[N+](C)(C)CCO
- CoA (MNXM727276; chebi:57287), C21H32N7O16P3S, charge -4, SMILES CC(C)(COP(=O)([O-])OP(=O)([O-])OC[C@H]1O[C@@H](N2C=NC3=C2N=CN=C3N)[C@H](O)[C@@H]1OP(=O)([O-])[O-])[C@@H](O)C(=O)NCCC(=O)NCCS
- acetylcholine (MNXM793; chebi:15355), C7H16NO2, charge 1, SMILES CC(=O)OCC[N+](C)(C)C

The same reaction in each source database:
- BiGG: Coenzyme A + Acetylcholine = Acetyl-CoA + Choline C5H14NO
- KEGG: Acetyl-CoA + Choline <=> CoA + Acetylcholine
- MetaCyc: choline + acetyl-CoA = acetylcholine + coenzyme A
- Rhea: choline + acetyl-CoA = acetylcholine + CoA
- SABIO-RK: Acetyl-CoA + Choline = Coenzyme A + Acetylcholine
- ModelSEED: Acetyl-CoA + Choline = CoA + Acetylcholine
- VMH: Acetyl-CoA + Choline => Coenzyme A + acetylcholine
- VMH: Acetyl-CoA + Choline => acetylcholine + Coenzyme A

Names: Choline O-acetyltransferase; acetyl-CoA:choline O-acetyltransferase; Acetyl-CoA:choline O-acetyltransferase; R01023; choline O-acetyltransferase; choline acetylase; choline acetyltransferase
EC numbers: 2.3.1.6 (choline O-acetyltransferase)
Source identifiers: BiGG CHAT, BiGG CHATn, KEGG R01023, MetaCyc CHOLINE-O-ACETYLTRANSFERASE-RXN, Rhea 18821, SABIO-RK 1312, ModelSEED rxn00753, VMH CHAT, VMH CHATn
MetaNetX MNXR190806
